Transcription factor: SATB2 (SATB homeobox 2)
Species: Homo sapiens
Database: OmniPath curated transcription factor targets

Targets, with the resources that list them (5):
- BCL11B (BCL11 transcription factor B): CollecTRI, ExTRI, Pavlidis2021, SIGNOR; PMID 18255030, 18255031, 31666685
- IGHM (immunoglobulin heavy constant mu): CollecTRI, SIGNOR; PMID 14701874
- NR4A2 (nuclear receptor subfamily 4 group A member 2): CollecTRI, SIGNOR; PMID 31666685
- TP63 (tumor protein p63): CollecTRI, DoRothEA, TRRUST; PMID 21965674
- UPF3B (UPF3B regulator of nonsense mediated mRNA decay): CollecTRI, DoRothEA, ExTRI, Pavlidis2021, SIGNOR, TRRUST; PMID 23925499
